Organism: Mus musculus

Receptors in cell-cell communication lists:
- Gucy2e (Retinal guanylyl cyclase 1): listed by OmniPath ligrecextra; stimulation; PMID 9931003
- Gucy2f (Retinal guanylyl cyclase 2): listed by OmniPath ligrecextra; stimulation

Ligand: Guca1a
Protein name: Guanylyl cyclase-activating protein 1